Organism: Rickettsia rickettsii (strain Sheila Smith)

Sub-pathway: succinate from succinyl-CoA (ligase route)
Step 1 of 1: Succinate--CoA ligase [ADP-forming] subunit beta, gene sucC (A1G_03365), UniProt A8GS29, EC 6.2.1.5
  succinyl-CoA + ADP + phosphate => succinate + ATP + CoA [RHEA:17661]
  succinyl-CoA + GDP + phosphate => GTP + succinate + CoA [RHEA:22120]
  Cofactors: Mg(2+)
  Function: Succinyl-CoA synthetase functions in the citric acid cycle (TCA), coupling the hydrolysis of succinyl-CoA to the synthesis of either ATP or GTP and thus represents the only step of substrate-level phosphorylation in the TCA. The beta subunit provides nucleotide specificity of the enzyme and binds the substrate succinate, while the binding sites for coenzyme A and phosphate are found in the alpha subunit.
  Evidence for the pathway: by sequence model

Pathway: tricarboxylic acid cycle (carbohydrate metabolism) in Rickettsia rickettsii (strain Sheila Smith).
